Pathway figure: Alzheimer’s-Related Peptide AmyloidB Plays a Conserved Role in Angiogenesis
Paper: Alzheimer’s-Related Peptide Amyloid-β Plays a Conserved Role in Angiogenesis. D. Joshua Cameron, et al. PLoS One. 2012;7(7):e39598. PMC3392248, F5

Caption: High levels of Aβ (green helix) develop in the brain prior to the onset of Alzheimer’s pathology (top left). Longer forms of Aβ have more hydrophobic amino acid residues (gold) on remnant transmembrane domain, thereby increasing transient insertion (downward arrow) into the plasma membranes of nearby cells including endothelial cells (red). Elevated tissue levels of Aβ cause an accumulation of Aβ on the surface of the cell (several helices). Some peptide enters the endosome pathway (left). The amino termini of inserted Aβ peptides are identical to the Nicastrin-binding region of the APP intermediate C99 (not shown) and transiently bind to the γ-secretase complex (two sided arrow). Competition for Nicastrin binding and γ-secretase access reduces the processing of other substrates such as NEXT (shown). Interference with NEXT processing inhibits the production of NICD, which de-represses transcription factors such as Hes-1 and Hey-1. GSI has a similar effect. De-repression of NICD targets causes endothelial shaft cells to adopt tip cell morphology (upper right). Tip cells lead to formation of new blood vessels, and cycling of this process (looped arrow) over years and decades leads to hypervascularization (top right). This process may also occur with other extracellular cleavage (ex) products of γ-secretase (shown) creating feedback that tempers γ-secretase activity.
